One subsystem of Koduru2022 - Lactococcus lactis subsp. lactis IL1403 (BioModels MODEL2210190010), a genome-scale metabolic model of Lactococcus lactis: 1 reaction and 1 gene.

reaction | equation | compartment | EC | gene rule | PMID
XYLXYLc | H2O + 14bdxyln -> D-Xylose | cytoplasm | - | COBRAProtein682 [o] or COBRAProtein682 [o] | -

Subsystem: Starch and sucrose metabolism (Starch)